miR21 modulates the Hippo signaling pathway via interference with PP2A BB to inhibit trophoblast invasion and cause preeclampsia
PMC9547189

Automatic matches of the figure's words to Homo sapiens gene names (unchecked): MIR21, MST1, LATS1, CTNNB1
